A7‐nAChR signal transduction pathways in NSCLC cells
Nicotinic Acetylcholine Receptor Pathways in Cancer: From Psychiatric Clues to Therapeutic Opportunities. Mohammad Hossein Azadi, et al. Cancer Rep (Hoboken). 2025 Nov;8(11). PMC12616886, F5

α7‐nAChR signal transduction pathways in NSCLC cells. Activation of α7‐nAChRs triggers β‐arrestin, leading to Src kinase activation and subsequent stimulation of mitogenic signaling pathways such as the Rb‐Raf‐1/Phospho‐ERK/Phospho‐P90SRK signaling pathway, promoting cancer cell proliferation. Furthermore, α7‐nAChR activation leads to the downregulation of epithelial markers (E‐cadherin, β‐catenin) and upregulation of mesenchymal proteins (fibronectin, vimentin), contributing to EMT. Additionally, α7‐nAChR activation inhibits the binding of AP2α to the EP4 promoter, resulting in enhanced cell proliferation. Created with BioRender.com

Possible Homo sapiens genes, matched automatically to the figure's text: SRC, CDH1, CTNNB1, EGFR
